Pathway: UDP-N-acetyl-alpha-D-glucosamine biosynthesis
Organism: Staphylococcus aureus (strain Mu50 / ATCC 700699)

Class: Nucleotide-sugar biosynthesis

Sub-pathway: N-acetyl-alpha-D-glucosamine 1-phosphate from alpha-D-glucosamine 6-phosphate (route II)
Step 2 of 2: Bifunctional protein GlmU, gene glmU (SAV0499), UniProt Q99WA4, EC 2.7.7.23, 2.3.1.157
  alpha-D-glucosamine 1-phosphate + acetyl-CoA = N-acetyl-alpha-D-glucosamine 1-phosphate + CoA + H(+) [RHEA:13725]
  N-acetyl-alpha-D-glucosamine 1-phosphate + UTP + H(+) = UDP-N-acetyl-alpha-D-glucosamine + diphosphate [RHEA:13509]
  Cofactors: Mg(2+)
  Location: Cytoplasm
  Evidence for the pathway: by sequence model

Sub-pathway: UDP-N-acetyl-alpha-D-glucosamine from N-acetyl-alpha-D-glucosamine 1-phosphate
Step 1 of 1: Bifunctional protein GlmU, gene glmU (SAV0499), UniProt Q99WA4, EC 2.7.7.23, 2.3.1.157
  alpha-D-glucosamine 1-phosphate + acetyl-CoA = N-acetyl-alpha-D-glucosamine 1-phosphate + CoA + H(+) [RHEA:13725]
  N-acetyl-alpha-D-glucosamine 1-phosphate + UTP + H(+) = UDP-N-acetyl-alpha-D-glucosamine + diphosphate [RHEA:13509]
  Cofactors: Mg(2+)
  Location: Cytoplasm
  Evidence for the pathway: by sequence model
